# L10_leader regulon

Organism: Paenibacillus sp. JDR-2
Source: RegPrecise 3
Regulator type: RNA regulatory element
Size: 2 genes in 1 operons
Method: comparative genomics reconstruction; positions are relative to the first gene's start codon

Regulated operons:
- rplJ-rplL. Element: TAACATTCGAATACG... at -214 (score 68.4). Genes: rplJ (Pjdr2_5694): 50S ribosomal protein L10; rplL (Pjdr2_5693): LSU ribosomal protein L7/L12 (P1/P2).

Biological process: Ribosome biogenesis
Regulator family: RF00557
Regulog: L10_leader - Bacillales
